Reaction: 3-Hydroxylittorine <=> Hyoscyamine aldehyde + H2O
KEGG reaction R13504

## Equation
3-Hydroxylittorine <=> Hyoscyamine aldehyde + H2O

## Compounds
  H2O (C00001, H2O)
  Hyoscyamine aldehyde (C22466, C17H21NO3)
  3-Hydroxylittorine (C23043)

## Enzymes
  littorine mutase (EC 1.14.14.195)
